(R)-2-aza-beta-tyrosine adenylation enzyme
KEGG ortholog K21228
Symbol: kedY1
EC: 6.2.1.-

Reactions catalysed:
* ATP + (R)-2-Aza-beta-tyrosine + Peptidyl-carrier protein <=> AMP + Diphosphate + (R)-2-Aza-beta-tyrosyl-[pcp] (R11392)

Pathways:
* Biosynthesis of enediyne antibiotics (map01059)
* Metabolic pathways (map01100)
* Biosynthesis of secondary metabolites (map01110)

Modules:
* Kedarcidin 2-aza-3-chloro-beta-tyrosine moiety biosynthesis, azatyrosine => 2-aza-3-chloro-beta-tyrosyl-PCP (M00832)

Cross-references:
* COG: COG1020

References:
* Huang SX et al. A new member of the 4-methylideneimidazole-5-one-containing aminomutase family from the enediyne kedarcidin biosynthetic pathway. Proc Natl Acad Sci U S A 110:8069-74 (2013) doi:10.1073/pnas.1304733110
